Naphthoquinones
Macaca fascicularis, Comparative Toxicogenomics Database, MeSH D009285

Naphthoquinones results in decreased activity of protein:
- LDHC (PMID 3769483)
